Regulator: UME6 (part 1 of 2)
Species: Saccharomyces cerevisiae S288C
Database: Saccharomyces Genome Database
Regulator gene: YDR207C, DNA-binding transcriptional regulator UME6

Targets (580):
- YNCK0016W (tL(CAA)K), tRNA-Leu: chromatin immunoprecipitation-chip
- SSA1 (YAL005C), Hsp70 family ATPase SSA1: chromatin immunoprecipitation-chip, cellular response to heat
- FLC2 (YAL053W), flavin adenine dinucleotide transporter FLC2: chromatin immunoprecipitation-chip
- ACS1 (YAL054C), acetate--CoA ligase 1: chromatin immunoprecipitation-chip, cellular response to heat; chromatin immunoprecipitation-chip; microarray RNA expression level
- YAT1 (YAR035W), carnitine O-acetyltransferase YAT1: chromatin immunoprecipitation-chip, cellular response to heat; microarray RNA expression level
- IMD1 (YAR073W), Nonfunctional protein with homology to IMP dehydrogenase; blocked reading frame, located close to the telomere; not expressed at detectable levels; YAR073W and YAR075W comprise a continuous reading frame in most strains of S. cerevisiae; YAR073W/YAR075W together have a paralog, IMD2, that arose from a segmental duplication: chromatin immunoprecipitation-chip, cellular response to heat
- HTB2 (YBL002W), histone H2B: chromatin immunoprecipitation-chip, cellular response to heat
- PDR3 (YBL005W), drug-responsive transcription factor PDR3: chromatin immunoprecipitation-chip, cellular response to heat
- LDB7 (YBL006C), Ldb7p: chromatin immunoprecipitation-chip, cellular response to heat
- SCT1 (YBL011W), bifunctional glycerol-3-phosphate/glycerone-phosphate O-acyltransferase SCT1: chromatin immunoprecipitation-chip, cellular response to heat
- ACH1 (YBL015W), acetyl-CoA hydrolase: chromatin immunoprecipitation-chip, cellular response to heat; chromatin immunoprecipitation-chip
- YBL029C-A, uncharacterized protein: chromatin immunoprecipitation-chip, cellular response to heat
- RIB1 (YBL033C), GTP cyclohydrolase II: chromatin immunoprecipitation-chip, cellular response to heat
- FUI1 (YBL042C), uridine permease: chromatin immunoprecipitation-chip, cellular response to heat
- KIP1 (YBL063W), Kip1p: chromatin immunoprecipitation-chip
- PRX1 (YBL064C), thioredoxin peroxidase PRX1: chromatin immunoprecipitation-chip; microarray RNA expression level
- ATG8 (YBL078C), ubiquitin-like protein ATG8: chromatin immunoprecipitation-chip, cellular response to heat
- ZTA1 (YBR046C), NADPH:quinone reductase: chromatin immunoprecipitation-chip, cellular response to heat
- FMP23 (YBR047W), Fmp23p: chromatin immunoprecipitation-chip, cellular response to heat
- TSC3 (YBR058C-A), Tsc3p: chromatin immunoprecipitation-chip, cellular response to heat
- TIP1 (YBR067C), putative lipase: chromatin immunoprecipitation-chip, cellular response to heat
- BAP2 (YBR068C), branched-chain amino acid permease BAP2: chromatin immunoprecipitation-chip, cellular response to heat
- SLM4 (YBR077C), Slm4p: chromatin immunoprecipitation-chip, cellular response to heat
- UBC4 (YBR082C), E2 ubiquitin-conjugating protein UBC4: chromatin immunoprecipitation-chip, cellular response to heat
- YMC2 (YBR104W), organic acid transporter: chromatin immunoprecipitation-chip, cellular response to heat
- RAD16 (YBR114W), DNA repair protein RAD16: chromatin immunoprecipitation-chip, cellular response to heat
- TPS1 (YBR126C), alpha,alpha-trehalose-phosphate synthase (UDP-forming) TPS1: chromatin immunoprecipitation-chip, cellular response to heat
- MEC1 (YBR136W), protein kinase MEC1: chromatin immunoprecipitation-chip, cellular response to heat
- YBR138C, uncharacterized protein: chromatin immunoprecipitation-chip, cellular response to heat
- ATG42 (YBR139W), carboxypeptidase C: chromatin immunoprecipitation-chip, cellular response to heat
- ADH5 (YBR145W), alcohol dehydrogenase ADH5: chromatin immunoprecipitation-chip, cellular response to heat
- YSW1 (YBR148W), Ysw1p: chromatin immunoprecipitation-chip, cellular response to heat
- SWD3 (YBR175W), Swd3p: chromatin immunoprecipitation-chip, cellular response to heat
- YBR182C-A, uncharacterized protein: chromatin immunoprecipitation-chip, cellular response to heat
- YPC1 (YBR183W), phytoceramidase: chromatin immunoprecipitation-chip, cellular response to heat
- YBR184W, uncharacterized protein: chromatin immunoprecipitation-chip, cellular response to heat; chromatin immunoprecipitation-chip; microarray RNA expression level
- PCH2 (YBR186W), Pch2p: chromatin immunoprecipitation-chip, cellular response to heat; microarray RNA expression level
- RPL21A (YBR191W), 60S ribosomal protein eL21 RPL21A: chromatin immunoprecipitation-chip, cellular response to heat
- YBR196C-A, uncharacterized protein: chromatin immunoprecipitation-chip, cellular response to heat
- YBR196C-B, uncharacterized protein: chromatin immunoprecipitation-chip, cellular response to heat
- ROT2 (YBR229C), glucan 1,3-alpha-glucosidase ROT2: chromatin immunoprecipitation-chip, cellular response to heat
- OM14 (YBR230C), Om14p: chromatin immunoprecipitation-chip, cellular response to heat; microarray RNA expression level
- COQ21 (YBR230W-A), Coq21p: chromatin immunoprecipitation-chip, cellular response to heat
- SSH1 (YBR283C), Ssh1p: chromatin immunoprecipitation-chip, cellular response to heat; chromatin immunoprecipitation-chip
- YBR284W, metallo-dependent hydrolase superfamily protein: chromatin immunoprecipitation-chip, cellular response to heat; chromatin immunoprecipitation-chip
- HAB1 (YBR285W), Hab1p: chromatin immunoprecipitation-chip, cellular response to heat
- COS2 (YBR302C), Cos2p: microarray RNA expression level
- GFD2 (YCL036W), Gfd2p: chromatin immunoprecipitation-chip, cellular response to heat
- SRO9 (YCL037C), Sro9p: chromatin immunoprecipitation-chip, cellular response to heat
- GID7 (YCL039W), glucose-induced degradation complex subunit GID7: chromatin immunoprecipitation-chip, cellular response to heat
- GLK1 (YCL040W), glucokinase: chromatin immunoprecipitation-chip, cellular response to heat
- YCL042W, uncharacterized protein: chromatin immunoprecipitation-chip, cellular response to heat
- PRD1 (YCL057W), metalloendopeptidase: chromatin immunoprecipitation-chip, cellular response to heat
- VAC17 (YCL063W), Vac17p: chromatin immunoprecipitation-chip, cellular response to heat
- CHA1 (YCL064C), L-serine/L-threonine ammonia-lyase CHA1: chromatin immunoprecipitation-chip, cellular response to heat; microarray RNA expression level
- CIT2 (YCR005C), citrate (Si)-synthase CIT2: chromatin immunoprecipitation-chip, cellular response to heat
- RVS161 (YCR009C), amphiphysin-like protein RVS161: microarray RNA expression level
- ADY2 (YCR010C), Ady2p: chromatin immunoprecipitation-chip, cellular response to heat; microarray RNA expression level
- YIH1 (YCR059C), Yih1p: chromatin immunoprecipitation-chip
- TVS1 (YCR061W), Tvs1p: chromatin immunoprecipitation-chip; microarray RNA expression level
- MRK1 (YDL079C), putative serine/threonine protein kinase MRK1: chromatin immunoprecipitation-chip, cellular response to heat
- LUC7 (YDL087C), Luc7p: chromatin immunoprecipitation-chip, cellular response to heat
- HNT1 (YDL125C), adenosine 5'-monophosphoramidase: chromatin immunoprecipitation-chip, cellular response to heat
- YDL129W, uncharacterized protein: chromatin immunoprecipitation-chip, cellular response to heat
- STF1 (YDL130W-A), ATPase-binding protein: chromatin immunoprecipitation-chip, cellular response to heat
- LYS21 (YDL131W), homocitrate synthase LYS21: chromatin immunoprecipitation-chip, cellular response to heat
- CLB3 (YDL155W), B-type cyclin CLB3: chromatin immunoprecipitation-chip, cellular response to heat
- INH1 (YDL181W), ATPase inhibitor: chromatin immunoprecipitation-chip, cellular response to heat
- NUS1 (YDL193W), ditrans,polycis-polyprenyl diphosphate synthase: chromatin immunoprecipitation-chip, cellular response to heat; chromatin immunoprecipitation-chip
- SNF3 (YDL194W), glucose sensor: chromatin immunoprecipitation-chip, cellular response to heat
- UGA4 (YDL210W), Uga4p: chromatin immunoprecipitation-chip, cellular response to heat; chromatin immunoprecipitation-chip
- GDH2 (YDL215C), glutamate dehydrogenase (NAD(+)): chromatin immunoprecipitation-chip
- MLG1 (YDR018C), putative acyltransferase: chromatin immunoprecipitation-chip, cellular response to heat
- YDR034C-A, uncharacterized protein: microarray RNA expression level
- ARO3 (YDR035W), 3-deoxy-7-phosphoheptulonate synthase ARO3: chromatin immunoprecipitation-chip, cellular response to heat; chromatin immunoprecipitation-chip
- NRG1 (YDR043C), transcriptional regulator NRG1: chromatin immunoprecipitation-chip, cellular response to heat
- RPC11 (YDR045C), DNA-directed RNA polymerase III core subunit RPC11: chromatin immunoprecipitation-chip, cellular response to heat
- BAP3 (YDR046C), amino acid transporter BAP3: chromatin immunoprecipitation-chip, cellular response to heat
- CDC34 (YDR054C), SCF E2 ubiquitin-protein ligase catalytic subunit CDC34: chromatin immunoprecipitation-chip
- PST1 (YDR055W), Pst1p: chromatin immunoprecipitation-chip; microarray RNA expression level
- IPT1 (YDR072C), inositolphosphotransferase: chromatin immunoprecipitation-chip, cellular response to heat
- SED1 (YDR077W), Sed1p: chromatin immunoprecipitation-chip, cellular response to heat
- AFR1 (YDR085C), Afr1p: chromatin immunoprecipitation-chip, cellular response to heat
- VTC5 (YDR089W), Vtc5p: chromatin immunoprecipitation-chip, cellular response to heat
- RLI1 (YDR091C), Fe-S cluster-binding ribosome biosynthesis protein: chromatin immunoprecipitation-chip
- UBC13 (YDR092W), E2 ubiquitin-conjugating protein UBC13: chromatin immunoprecipitation-chip
- YDR098C-A, gag protein: microarray RNA expression level
- YDR098C-B, gag-pol fusion protein: microarray RNA expression level
- TMA64 (YDR117C), Tma64p: chromatin immunoprecipitation-chip, cellular response to heat
- APC4 (YDR118W), anaphase promoting complex subunit 4: chromatin immunoprecipitation-chip, cellular response to heat
- ENT5 (YDR153C), Ent5p: chromatin immunoprecipitation-chip, cellular response to heat
- CPR1 (YDR155C), peptidylprolyl isomerase CPR1: chromatin immunoprecipitation-chip, cellular response to heat
- RPA14 (YDR156W), DNA-directed RNA polymerase I subunit RPA14: chromatin immunoprecipitation-chip, cellular response to heat
- HOM2 (YDR158W), aspartate-semialdehyde dehydrogenase: chromatin immunoprecipitation-chip, cellular response to heat
- YDR170W-A, gag protein: microarray RNA expression level
- HSP42 (YDR171W), heat shock protein HSP42: chromatin immunoprecipitation-chip, cellular response to heat
- SCC2 (YDR180W), cohesin-loading factor complex subunit SCC2: chromatin immunoprecipitation-chip, cellular response to heat
- MSS116 (YDR194C), ATP-dependent RNA helicase: chromatin immunoprecipitation-chip, cellular response to heat
- REF2 (YDR195W), RNA-processing protein REF2: chromatin immunoprecipitation-chip, cellular response to heat
- COQ4 (YDR204W), ubiquinone biosynthesis protein COQ4: chromatin immunoprecipitation-chip, cellular response to heat
- CPP2 (YDR210W), cysteine-rich palmitoylated domain-containing protein CPP2: chromatin immunoprecipitation-chip, cellular response to heat
- YDR222W, uncharacterized protein: chromatin immunoprecipitation-chip, cellular response to heat
- ADK1 (YDR226W), adenylate kinase ADK1: chromatin immunoprecipitation-chip, cellular response to heat
- COX20 (YDR231C), Cox20p: chromatin immunoprecipitation-chip, cellular response to heat
- HEM1 (YDR232W), 5-aminolevulinate synthase: chromatin immunoprecipitation-chip, cellular response to heat
- YDR246W-A, uncharacterized protein: chromatin immunoprecipitation-chip, cellular response to heat
- RMD5 (YDR255C), ubiquitin-protein ligase RMD5: chromatin immunoprecipitation-chip, cellular response to heat
- YDR261C-D, gag-pol fusion protein: microarray RNA expression level
- DON1 (YDR273W), Don1p: chromatin immunoprecipitation-chip, cellular response to heat
- BSC2 (YDR275W), triglyceride-associated lipolysis regulator TLD1: chromatin immunoprecipitation-chip, cellular response to heat
- PMP3 (YDR276C), Pmp3p: chromatin immunoprecipitation-chip, cellular response to heat
- DPP1 (YDR284C), bifunctional diacylglycerol diphosphate phosphatase/phosphatidate phosphatase: chromatin immunoprecipitation-chip
- ZIP1 (YDR285W), Zip1p: chromatin immunoprecipitation-chip
- EAF1 (YDR359C), Eaf1p: chromatin immunoprecipitation-chip, cellular response to heat
- YDR365W-B, gag-pol fusion protein: microarray RNA expression level
- ARH1 (YDR376W), NADPH-adrenodoxin reductase: chromatin immunoprecipitation-chip, cellular response to heat
- ATO3 (YDR384C), putative ammonium permease ATO3: chromatin immunoprecipitation-chip, cellular response to heat
- IAT4 (YDR391C), Iat4p: chromatin immunoprecipitation-chip, cellular response to heat
- YHP1 (YDR451C), Yhp1p: chromatin immunoprecipitation-chip, cellular response to heat
- PPN1 (YDR452W), endopolyphosphatase: chromatin immunoprecipitation-chip, cellular response to heat
- TOM1 (YDR457W), E3 ubiquitin-protein ligase TOM1: chromatin immunoprecipitation-chip, cellular response to heat
- GNP1 (YDR508C), glutamine permease GNP1: chromatin immunoprecipitation-chip
- SMT3 (YDR510W), SUMO family protein SMT3: chromatin immunoprecipitation-chip
- YDR524C-B, uncharacterized protein: chromatin immunoprecipitation-chip, cellular response to heat
- HSP31 (YDR533C), glutathione-independent methylglyoxalase: chromatin immunoprecipitation-chip, cellular response to heat
- PMP2 (YEL017C-A), proteolipid ATPase: chromatin immunoprecipitation-chip, cellular response to heat
- GTT3 (YEL017W), Gtt3p: chromatin immunoprecipitation-chip, cellular response to heat
- RIP1 (YEL024W), ubiquinol--cytochrome-c reductase catalytic subunit RIP1: chromatin immunoprecipitation-chip
- YEL025C, uncharacterized protein: chromatin immunoprecipitation-chip
- RAD23 (YEL037C), Rad23p: chromatin immunoprecipitation-chip, cellular response to heat
- UTR4 (YEL038W), putative acireductone synthase UTR4: chromatin immunoprecipitation-chip, cellular response to heat
- RPL12A (YEL054C), 60S ribosomal protein uL11 RPL12A: chromatin immunoprecipitation-chip, cellular response to heat
- SDD1 (YEL057C), Sdd1p: chromatin immunoprecipitation-chip, cellular response to heat
- MNN1 (YER001W), alpha-1,3-mannosyltransferase MNN1: chromatin immunoprecipitation-chip, cellular response to heat
- EDC2 (YER035W), Edc2p: chromatin immunoprecipitation-chip, cellular response to heat
- ARB1 (YER036C), ATP-binding cassette family ATPase ARB1: chromatin immunoprecipitation-chip, cellular response to heat
- MEI4 (YER044C-A), Mei4p: chromatin immunoprecipitation-chip
- FCY2 (YER056C), purine-cytosine permease: chromatin immunoprecipitation-chip, cellular response to heat
- VHR2 (YER064C), Vhr2p: chromatin immunoprecipitation-chip, cellular response to heat
- ARG5,6 (YER069W), bifunctional acetylglutamate kinase/N-acetyl-gamma-glutamyl-phosphate reductase: chromatin immunoprecipitation-chip, cellular response to heat
- RNR1 (YER070W), ribonucleotide-diphosphate reductase subunit RNR1: chromatin immunoprecipitation-chip, cellular response to heat
- YER078W-A, uncharacterized protein: chromatin immunoprecipitation-chip, cellular response to heat
- YER079W, uncharacterized protein: chromatin immunoprecipitation-chip, cellular response to heat
- LDM1 (YER085C), myosin adaptor LDM1: chromatin immunoprecipitation-chip, cellular response to heat
- ILV1 (YER086W), threonine ammonia-lyase ILV1: chromatin immunoprecipitation-chip, cellular response to heat
- SHC1 (YER096W), Shc1p: chromatin immunoprecipitation-chip, cellular response to heat
- SWI4 (YER111C), SBF complex DNA-binding subunit SWI4: chromatin immunoprecipitation-chip
- LSM4 (YER112W), U6 snRNA complex subunit LSM4: chromatin immunoprecipitation-chip
- COM2 (YER130C), Com2p: chromatin immunoprecipitation-chip, cellular response to heat; chromatin immunoprecipitation-chip
- RPS26B (YER131W), 40S ribosomal protein eS26 RPS26B: chromatin immunoprecipitation-chip
- YER152C, 2-aminoadipate transaminase: chromatin immunoprecipitation-chip, cellular response to heat
- DMC1 (YER179W), recombinase DMC1: chromatin immunoprecipitation-chip
- PUG1 (YER185W), Pug1p: chromatin immunoprecipitation-chip, cellular response to heat
- HSP12 (YFL014W), lipid-binding protein HSP12: chromatin immunoprecipitation-chip, cellular response to heat; microarray RNA expression level
- GNA1 (YFL017C), glucosamine 6-phosphate N-acetyltransferase: chromatin immunoprecipitation-chip, cellular response to heat
- ACT1 (YFL039C), actin: chromatin immunoprecipitation-chip, cellular response to heat
- DDI2 (YFL061W), cyanamide hydratase: chromatin immunoprecipitation-chip, cellular response to heat
- COS4 (YFL062W), Cos4p: microarray RNA expression level
- GSY1 (YFR015C), glycogen (starch) synthase GSY1: chromatin immunoprecipitation-chip, cellular response to heat
- IGD1 (YFR017C), Igd1p: microarray RNA expression level
- RPL2A (YFR031C-A), 60S ribosomal protein uL2 RPL2A: chromatin immunoprecipitation-chip, cellular response to heat
- MIN10 (YFR032C-B), Min10p: chromatin immunoprecipitation-chip, cellular response to heat
- QCR6 (YFR033C), ubiquinol--cytochrome-c reductase subunit 6: chromatin immunoprecipitation-chip, cellular response to heat
- IRC7 (YFR055W), cysteine-S-conjugate beta-lyase IRC7: microarray RNA expression level
- YGL006W-A, uncharacterized protein: chromatin immunoprecipitation-chip, cellular response to heat
- HOP2 (YGL033W), Hop2p: microarray RNA expression level
- MIG1 (YGL035C), transcription factor MIG1: chromatin immunoprecipitation-chip, cellular response to heat
- DST1 (YGL043W), transcription elongation factor DST1: chromatin immunoprecipitation-chip, cellular response to heat
- PYC1 (YGL062W), pyruvate carboxylase 1: microarray RNA expression level
- TOS8 (YGL096W), Tos8p: chromatin immunoprecipitation-chip, cellular response to heat
- VPS73 (YGL104C), putative sugar transporter: microarray RNA expression level
- ARC1 (YGL105W), Arc1p: chromatin immunoprecipitation-chip, cellular response to heat
- MET13 (YGL125W), methylenetetrahydrofolate reductase (NAD(P)H) MET13: chromatin immunoprecipitation-chip, cellular response to heat
- PEX14 (YGL153W), Pex14p: chromatin immunoprecipitation-chip, cellular response to heat
- TOS3 (YGL179C), serine/threonine protein kinase TOS3: chromatin immunoprecipitation-chip, cellular response to heat
- STR3 (YGL184C), cystathionine beta-lyase STR3: chromatin immunoprecipitation-chip
- POX1 (YGL205W), acyl-CoA oxidase: chromatin immunoprecipitation-chip, cellular response to heat
- CHC1 (YGL206C), clathrin heavy chain: chromatin immunoprecipitation-chip, cellular response to heat
- RMR1 (YGL250W), Rmr1p: chromatin immunoprecipitation-chip
- HFM1 (YGL251C), DNA helicase: chromatin immunoprecipitation-chip
- STF2 (YGR008C), ATPase-stabilizing factor family protein: chromatin immunoprecipitation-chip, cellular response to heat
- RPL26B (YGR034W), 60S ribosomal protein uL24 RPL26B: chromatin immunoprecipitation-chip, cellular response to heat
- YGR035C, uncharacterized protein: chromatin immunoprecipitation-chip, cellular response to heat
- YGR038C-A, gag protein: microarray RNA expression level
- NQM1 (YGR043C), sedoheptulose-7-phosphate:D-glyceraldehyde-3-phosphate transaldolase NQM1: chromatin immunoprecipitation-chip, cellular response to heat
- RME1 (YGR044C), Rme1p: chromatin immunoprecipitation-chip, cellular response to heat
- YGR045C, uncharacterized protein: chromatin immunoprecipitation-chip, cellular response to heat
- MUP1 (YGR055W), Mup1p: chromatin immunoprecipitation-chip, cellular response to heat
- YGR067C, uncharacterized protein: chromatin immunoprecipitation-chip, cellular response to heat; chromatin immunoprecipitation-chip
- PIL1 (YGR086C), lipid-binding protein PIL1: chromatin immunoprecipitation-chip, cellular response to heat
- CTT1 (YGR088W), catalase T: chromatin immunoprecipitation-chip, cellular response to heat
- FHN1 (YGR131W), Fhn1p: chromatin immunoprecipitation-chip, cellular response to heat
- BTN2 (YGR142W), Btn2p: chromatin immunoprecipitation-chip, cellular response to heat
- YGR146C-A, uncharacterized protein: chromatin immunoprecipitation-chip, cellular response to heat
- RTS3 (YGR161C), Rts3p: chromatin immunoprecipitation-chip, cellular response to heat
- YGR161W-C, uncharacterized protein: chromatin immunoprecipitation-chip, cellular response to heat
- ATF2 (YGR177C), alcohol O-acetyltransferase: chromatin immunoprecipitation-chip, cellular response to heat
- XKS1 (YGR194C), xylulokinase: chromatin immunoprecipitation-chip, cellular response to heat
- MPC3 (YGR243W), mitochondrial pyruvate carrier: chromatin immunoprecipitation-chip, cellular response to heat
- LSC2 (YGR244C), succinate--CoA ligase (GDP-forming) subunit beta: microarray RNA expression level
- RIE1 (YGR250C), Rie1p: chromatin immunoprecipitation-chip, cellular response to heat
- ENO1 (YGR254W), phosphopyruvate hydratase ENO1: chromatin immunoprecipitation-chip, cellular response to heat
- MES1 (YGR264C), methionine--tRNA ligase MES1: chromatin immunoprecipitation-chip
- YGR266W, uncharacterized protein: chromatin immunoprecipitation-chip
- HUA1 (YGR268C), Hua1p: chromatin immunoprecipitation-chip
- YTA7 (YGR270W), chromatin segregase YTA7: chromatin immunoprecipitation-chip, cellular response to heat; chromatin immunoprecipitation-chip
- PXR1 (YGR280C), telomerase inhibitor: chromatin immunoprecipitation-chip, cellular response to heat; chromatin immunoprecipitation-chip
- YOR1 (YGR281W), ATP-binding cassette transporter YOR1: chromatin immunoprecipitation-chip
- IMA1 (YGR287C), oligo-1,6-glucosidase IMA1: chromatin immunoprecipitation-chip, cellular response to heat
- COS6 (YGR295C), Cos6p: microarray RNA expression level
- SPO11 (YHL022C), DNA topoisomerase (ATP-hydrolyzing): microarray RNA expression level
- RIM4 (YHL024W), Rim4p: chromatin immunoprecipitation-chip, cellular response to heat; microarray RNA expression level
- SNF6 (YHL025W), Snf6p: chromatin immunoprecipitation-chip, cellular response to heat
- ECM29 (YHL030W), Ecm29p: chromatin immunoprecipitation-chip, cellular response to heat; chromatin immunoprecipitation-chip
- GOS1 (YHL031C), Gos1p: chromatin immunoprecipitation-chip, cellular response to heat; chromatin immunoprecipitation-chip
- COS8 (YHL048W), Cos8p: microarray RNA expression level
- SPO13 (YHR014W), Spo13p: microarray RNA expression level
- RPS27B (YHR021C), 40S ribosomal protein eS27 RPS27B: chromatin immunoprecipitation-chip, cellular response to heat
- ECM12 (YHR021W-A), Ecm12p: chromatin immunoprecipitation-chip, cellular response to heat
- YHR033W, putative glutamate 5-kinase: chromatin immunoprecipitation-chip, cellular response to heat
- SSZ1 (YHR064C), ribosome-associated complex protein SSZ1: chromatin immunoprecipitation-chip, cellular response to heat
- PPE1 (YHR075C), phosphoprotein phosphatase methylesterase 1: chromatin immunoprecipitation-chip, cellular response to heat
- SAE3 (YHR079C-A), Sae3p: chromatin immunoprecipitation-chip, cellular response to heat
- SFB3 (YHR098C), Sfb3p: chromatin immunoprecipitation-chip, cellular response to heat
- COX23 (YHR116W), Cox23p: chromatin immunoprecipitation-chip, cellular response to heat
- NDT80 (YHR124W), transcription factor NDT80: chromatin immunoprecipitation-chip
- FUR1 (YHR128W), uracil phosphoribosyltransferase: chromatin immunoprecipitation-chip, cellular response to heat
- SPL2 (YHR136C), Spl2p: chromatin immunoprecipitation-chip
- ARO9 (YHR137W), aromatic-amino-acid:2-oxoglutarate transaminase: chromatin immunoprecipitation-chip
- SPO16 (YHR153C), Spo16p: chromatin immunoprecipitation-chip, cellular response to heat; chromatin immunoprecipitation-chip
- RTT107 (YHR154W), Rtt107p: chromatin immunoprecipitation-chip
- REC104 (YHR157W), Rec104p: microarray RNA expression level
- PTH1 (YHR189W), aminoacyl-tRNA hydrolase: chromatin immunoprecipitation-chip, cellular response to heat
- SMN1 (YHR202W), Smn1p: microarray RNA expression level
- RPS4B (YHR203C), 40S ribosomal protein eS4 RPS4B: chromatin immunoprecipitation-chip, cellular response to heat
- IMD2 (YHR216W), IMP dehydrogenase IMD2: chromatin immunoprecipitation-chip, cellular response to heat
- EPS1 (YIL005W), protein disulfide isomerase EPS1: chromatin immunoprecipitation-chip, cellular response to heat
- URM1 (YIL008W), ubiquitin-related modifier URM1: microarray RNA expression level
- TIR3 (YIL011W), Tir3p: microarray RNA expression level
- YKE4 (YIL023C), Zn(2+) transporter YKE4: microarray RNA expression level
- ULP2 (YIL031W), SUMO protease ULP2: microarray RNA expression level
- BCY1 (YIL033C), cAMP-dependent protein kinase regulatory subunit BCY1: microarray RNA expression level
- APQ12 (YIL040W), Apq12p: microarray RNA expression level
- GVP36 (YIL041W), Gvp36p: microarray RNA expression level
- CBR1 (YIL043C), cytochrome-b5 reductase: microarray RNA expression level
- YIL046W-A, uncharacterized protein: chromatin immunoprecipitation-chip, cellular response to heat
- SYG1 (YIL047C), Syg1p: chromatin immunoprecipitation-chip, cellular response to heat
- GPP1 (YIL053W), glycerol-1-phosphatase GPP1: chromatin immunoprecipitation-chip, cellular response to heat
- YIL055C, uncharacterized protein: chromatin immunoprecipitation-chip, cellular response to heat
- YIL060W, uncharacterized protein: microarray RNA expression level
- PCI8 (YIL071C), Pci8p: microarray RNA expression level
- HOP1 (YIL072W), Hop1p: microarray RNA expression level
- SPO22 (YIL073C), Spo22p: chromatin immunoprecipitation-chip, cellular response to heat
- SER33 (YIL074C), phosphoglycerate dehydrogenase SER33: microarray RNA expression level
- RPN2 (YIL075C), proteasome regulatory particle base subunit RPN2: microarray RNA expression level
- SEC28 (YIL076W), coatomer subunit epsilon: microarray RNA expression level
- AVT7 (YIL088C), Avt7p: microarray RNA expression level
- YIL089W, uncharacterized protein: chromatin immunoprecipitation-chip, cellular response to heat
- ICE2 (YIL090W), Ice2p: chromatin immunoprecipitation-chip, cellular response to heat; microarray RNA expression level
- UTP25 (YIL091C), rRNA-binding ribosome biosynthesis protein UTP25: chromatin immunoprecipitation-chip, cellular response to heat
- LYS12 (YIL094C), homoisocitrate dehydrogenase: microarray RNA expression level
- BMT5 (YIL096C), 25S rRNA (uracil2634-N3)-methyltransferase: microarray RNA expression level
- SGA1 (YIL099W), glucan 1,4-alpha-glucosidase: chromatin immunoprecipitation-chip, cellular response to heat
- XBP1 (YIL101C), Xbp1p: chromatin immunoprecipitation-chip, cellular response to heat; microarray RNA expression level
- YIL108W, putative metalloendopeptidase: microarray RNA expression level
- POR2 (YIL114C), putative porin POR2: microarray RNA expression level
- HIS5 (YIL116W), histidinol-phosphate transaminase: microarray RNA expression level
- RPI1 (YIL119C), Rpi1p: chromatin immunoprecipitation-chip, cellular response to heat
- QDR2 (YIL121W), cation transporter: microarray RNA expression level
- SIM1 (YIL123W), putative glucosidase SIM1: chromatin immunoprecipitation-chip, cellular response to heat
- AYR1 (YIL124W), acylglycerone-phosphate reductase: microarray RNA expression level
- KGD1 (YIL125W), alpha-ketoglutarate dehydrogenase KGD1: microarray RNA expression level
- FLX1 (YIL134W), flavin adenine dinucleotide transporter FLX1: chromatin immunoprecipitation-chip, cellular response to heat; microarray RNA expression level
- TPM2 (YIL138C), tropomyosin TPM2: microarray RNA expression level
- NDC80 (YIL144W), kinetochore-associated Ndc80 complex subunit NDC80: microarray RNA expression level
- PAN6 (YIL145C), pantoate--beta-alanine ligase PAN6: chromatin immunoprecipitation-chip, cellular response to heat
- GUT2 (YIL155C), glycerol-3-phosphate dehydrogenase: chromatin immunoprecipitation-chip, cellular response to heat
- DJP1 (YIR004W), Djp1p: microarray RNA expression level
- YIR016W, uncharacterized protein: chromatin immunoprecipitation-chip, cellular response to heat
- MET28 (YIR017C), Met28p: chromatin immunoprecipitation-chip, cellular response to heat
- YAP5 (YIR018W), Yap5p: chromatin immunoprecipitation-chip, cellular response to heat
- MRS1 (YIR021W), Mrs1p: microarray RNA expression level
- MGA2 (YIR033W), Mga2p: microarray RNA expression level
- LYS1 (YIR034C), saccharopine dehydrogenase (NAD+, L-lysine-forming): microarray RNA expression level
- NRE1 (YIR035C), sepiapterin reductase family protein: microarray RNA expression level
- HYR1 (YIR037W), peroxiredoxin HYR1: microarray RNA expression level
- YIR042C, uncharacterized protein: microarray RNA expression level
- CTK2 (YJL006C), Ctk2p: chromatin immunoprecipitation-chip, cellular response to heat
- KAR2 (YJL034W), Hsp70 family ATPase KAR2: chromatin immunoprecipitation-chip, cellular response to heat
- TAD2 (YJL035C), tRNA(adenine34) deaminase: chromatin immunoprecipitation-chip, cellular response to heat
- LOH1 (YJL038C), Loh1p: microarray RNA expression level
- GYP6 (YJL044C), GTPase-activating protein GYP6: chromatin immunoprecipitation-chip, cellular response to heat
